Organism: Homo sapiens

Regulation collected from pathway and interaction resources:
1. TLE5 (TLE family member 5) inhibits [this gene product] [HuRI, SIGNOR; PMID 19056829]
2. [this gene product] ([this gene product]) represses transcription of [this gene product] [GOA; PMID 20735826]

Intercellular roles and location: intracellular

Target: ZNF503
Identifier: Q96F45
Protein name: Zinc finger protein 503